MNXR194743: reaction in the MetaNetX namespace

Reaction: Fructosealanine 6-phosphate (MNXM1137174) + ADP (MNXM40333) = Fructosealanine (MNXM1137175) + ATP (MNXM3)
Not balanced or not checked.
Compounds:
- Fructosealanine 6-phosphate (MNXM1137174; sabiorkM:31399)
- ADP (MNXM40333; chebi:456216), C10H12N5O10P2, charge -3, SMILES NC1=NC=NC2=C1N=CN2[C@@H]1O[C@H](COP(=O)([O-])OP(=O)([O-])[O-])[C@@H](O)[C@H]1O
- Fructosealanine (MNXM1137175; sabiorkM:31400)
- ATP (MNXM3; chebi:30616), C10H12N5O13P3, charge -4, SMILES NC1=NC=NC2=C1N=CN2[C@@H]1O[C@H](COP(=O)([O-])OP(=O)([O-])OP(=O)([O-])[O-])[C@@H](O)[C@H]1O
EC numbers: 2.7.1

The same reaction in each source database:
- SABIO-RK 15277: ATP + Fructosealanine = ADP + Fructosealanine 6-phosphate
